boswellic acid
Homo sapiens, Comparative Toxicogenomics Database, MeSH C054625

Interactions in context:
- boswellic acid analog binds to and results in decreased activity of TOP1 protein (PMID 10860928)
- boswellic acid analog binds to and results in decreased activity of TOP2A protein (PMID 10860928)
